Organism: Homo sapiens
Source: UniProt family, family

Members (5):
- CER1, DAND5, GREM1, GREM2, NBL1

Category: DAN